Caption: Proposed transformation pathways for capecitabine via nonradical mechanism catalyzed by Ru/t-ZrO2. The TPs in the yellow and blue boxes represent fluorinated and defluorinated TPs, respectively. All TPs are categorized based on the number of C and F atoms
Paper: Phase-Tuning of Ru
Nanostructures in Ru/ZrO2 Catalysts for Controlling Radical
and Nonradical Pathways of Peroxymonosulfate-Based
Oxidation and Defluorination of a Fluorinated Anticancer Drug. Jaehyeong Park, et al. ACS Appl Mater Interfaces. 2026 Feb 27;18(11). PMC13022813, F7
Pathway figure: Proposed transformation pathways for capecitabine via nonradical mechanism catalyzed by Ru/t-ZrO2
